Pathway figure: Cno is a novel regulator of the Slit-Robo signaling pathway
Paper: The Actin-Binding Protein Canoe/AF-6 Forms a Complex with Robo and Is Required for Slit-Robo Signaling during Axon Pathfinding at the CNS Midline. Jana Slováková, et al. J Neurosci. 2012 Jul 18;32(29):10035-10044. PMC6621277, Figure 7

Caption: Cno is a novel regulator of the Slit-Robo signaling pathway. Slit-Robo signaling pathway during CNS midline axon pathfinding. Cno acts in a complex with Robo, contributing to Robo subcellular distribution at growth cones, and also functionally interacts with downstream effectors of Robo, such as Abl, Ena, Sos, and Rac GTPases, which in turn directly contribute to actin cytoskeleton rearrangements. Continuous lines indicate physical interactions; arrows indicate genetic, functional interactions; dotted lines between proteins indicate the presence of the proteins in a complex. Question marks denote potential physical interactions. LamG, laminin G; TM, transmembrane; FN3, fibronectin type 3; CT, C-terminal.
